Topoisomerase 1 reaction and inhibitors
Sensitization of Cancer Cells to Radiation and Topoisomerase I Inhibitor Camptothecin Using Inhibitors of PARP and Other Signaling Molecules. Yusuke Matsuno, et al. Cancers (Basel). 2018 Oct;10(10):364. PMC6210148, F1

Model of the topoisomerase 1 reaction and its inhibition by camptothecin (CPT) and poly (ADP-ribose) polymerase (PARP) inhibitor. (A,B) Top1 cuts a single strand of DNA to relax super-coiled DNA stress (A). CPT blocks the ligation step and, hence, induces toxicity during the subsequent S phase in association with replication stress (B). (C) PARP inhibitor sensitizes the cell to CPT by blocking multiple steps of the repair pathway. In this cellular background, apoptosis is induced more efficiently.

Automatic matches of the figure's words to Homo sapiens gene names (unchecked): TOP1, TDP1, PARP1, SSB, XRCC1
